5-Deoxy-5-chloroadenosine (cpd21014) in ModelSEED biochemistry

formula C10H12ClN5O3, charge 0, mass 285.0; SMILES Nc1ncnc2c1ncn2[C@@H]1O[C@H](CCl)[C@@H](O)[C@H]1O; InChIKey IYSNPOMTKFZDHZ-KQYNXXCUSA-N

Synonyms: 5'-CHLORO-5'-DEOXYADENOSINE; 5'-CIDA; 5'-chloro-5'-deoxyadenosine; 5'-chloroadenosine; 5'-deoxy-5'-chloroadenosine

KEGG C19768; MetaCyc CPD-12676; ChEBI 47133

Formed in:
- S-Adenosyl-L-methionine + Cl- <=> L-Methionine + 5-Deoxy-5-chloroadenosine (rxn16483, EC 2.5.1.94)
Consumed in:
- Phosphate + 5-Deoxy-5-chloroadenosine <=> Adenine + 5'-CIRP (rxn22072, EC 2.4.2.1)